Organism: Homo sapiens
Source: UniProt tissue, tissue

Members (3):
KRT14, POGLUT1, SCNN1A

Category: Stratum spinosum